A compound

Properties:
  Formula: C21H31N3O5S
  Exact mass: 437.1984
  Mol weight: 437.55

Pathways:
  Staphylococcus aureus infection (map05150)

The compound described above: FMLP
KEGG compound C11596
Also called: N-Formyl-L-methionyl-L-leucyl-L-phenylalanine

Comment:
  N-Formyl-Met Leu Phe

Cross-references:
  CAS: 59880-97-6
  PubChem: 13761
  ChEBI: 53490
  NIKKAJI: J245.920E
